# EBI3+IL12A
Organism: Homo sapiens

Receptors in cell-cell communication lists:
1. IL12RB2+IL6ST: listed by CellPhoneDB (via LIANA), ICELLNET (via LIANA), LIANA consensus, OmniPath ligrecextra; PMID 22306691, 25919641
2. IL6ST+IL12RB2: listed by CellPhoneDB v5, ICELLNET v2; Signaling by Interleukin; ligand-receptor; Cytokine: type 1; PMID 22306691, 25919641